Glycerolipid metabolism in Caenorhabditis elegans
Subsystem of Yilmaz2016 - Genome scale metabolic model - Caenorhabditis elegans (iCEL1273) (BioModels MODEL1604210000), a genome-scale metabolic model of Caenorhabditis elegans. It holds 21 reactions and 37 genes.

reaction | equation | compartment | EC | gene rule | PMID
Propane-1,2-diol:NAD+ 1-oxidoreductase | Propylene glycol + NADP+ <=> D-Lactaldehyde + NADPH + H+ | cytosol | - | Y39G8B.1 | -
D-Glyceraldehyde:NAD+ oxidoreductase | D-Glyceraldehyde + H2O + NAD+ <=> (R)-Glycerate + 2 H+ + NADH | cytosol | - | (alh-2 or alh-4) or alh-12 | -
Glycerol:NAD+ oxidoreductase | D-Glyceraldehyde + H+ + NADH <=> Glycerol + NAD+ | cytosol | - | Y39G8B.1 | -
Glycerol:NADP+ oxidoreductase | D-Glyceraldehyde + H+ + NADPH <=> Glycerol + NADP+ | cytosol | - | Y39G8B.1 or C56G3.2 | -
ATP:glycerol 3-phosphotransferase | ATP + Glycerol => ADP + Glycerol 3-phosphate + H+ | cytosol | - | R11F4.1 | -
acyl-CoA:sn-glycerol-3-phosphate 1-O-acyltransferase (acting on Rtotal group) | R total Coenzyme A + Glycerol 3-phosphate => Lysophosphatidic acid (phospholipids) + CoA | cytosol | - | acl-6 or (acl-4 or acl-5) | -
acyl-CoA:1-acyl-sn-glycerol-3-phosphate 2-O-acyltransferase (Rtotal2 group) | R total 2 coenzyme A + Lysophosphatidic acid (phospholipids) => CoA + Phosphatidic acid (phospholipids) | cytosol | - | ((acl-8 or acl-9 or bus-18) or (acl-1 or acl-2) or (mboa-3 or mboa-4 or mboa-5)) or acl-11 | -
1,2-diacyl-sn-glycerol 3-phosphate phosphohydrolase (acting on phospholipids) | H2O + Phosphatidic acid (phospholipids) => diacylglycerol (phospholipids) + Phosphate | cytosol | - | (plpp-1.3 [F13E6.5] or plpp-1.1 [F53C3.13] or plpp-1.2 [T28D9.3]) or lpin-1 | -
ATP:1,2-diacylglycerol 3-phosphotransferase (acting on phospholipid components) | ATP + diacylglycerol (phospholipids) => ADP + H+ + Phosphatidic acid (phospholipids) | cytosol | - | dgk-1 or dgk-2 or dgk-3 or dgk-4 or dgk-5 | -
acyl-CoA:sn-glycerol-3-phosphate 1-O-acyltransferase (acting on Rtotal4 group) | R total 4 coenzyme A + Glycerol 3-phosphate => Lysophosphatidic acid (TAG) + CoA | cytosol | - | acl-6 or (acl-4 or acl-5) | -
acyl-CoA:1-acyl-sn-glycerol-3-phosphate 2-O-acyltransferase (Rtotal5 group) | R total 5 coenzyme A + Lysophosphatidic acid (TAG) => CoA + Phosphatidic acid (TAG) | cytosol | - | ((acl-8 or acl-9 or bus-18) or (acl-1 or acl-2) or (mboa-3 or mboa-4 or mboa-5)) or acl-11 | -
1,2-diacyl-sn-glycerol 3-phosphate phosphohydrolase (acting on TAG) | H2O + Phosphatidic acid (TAG) => diacylglycerol (TAG) + Phosphate | cytosol | - | (plpp-1.3 [F13E6.5] or plpp-1.1 [F53C3.13] or plpp-1.2 [T28D9.3]) or lpin-1 | -
acyl-CoA:1,2-diacyl-sn-glycerol O-acyltransferase | R total 3 Coenzyme A + diacylglycerol (TAG) => CoA + triacylglycerol | cytosol | - | mboa-2 | -
Triacylglycerol acylhydrolase | triacylglycerol + H2O => diacylglycerol (TAG) + R total 3 position + H+ | cytosol | - | atgl-1 or hosl-1 | -
ATP:1,2-diacylglycerol 3-phosphotransferase (acting on neutral lipid components) | ATP + diacylglycerol (TAG) => ADP + H+ + Phosphatidic acid (TAG) | cytosol | - | dgk-1 or dgk-2 or dgk-3 or dgk-4 or dgk-5 | -
1,2-diacyl-sn-glycerol acylhydrolase | diacylglycerol (TAG) + H2O => R total 5 position + H+ + monoacylglycerol 2 | cytosol | - | atgl-1 or hosl-1 | -
1-acylglycerol acylhydrolase | H2O + monoacylglycerol 2 <=> R total 4 position + Glycerol + H+ | cytosol | - | abhd-12 [Y97E10AL.2] | -
Acyl-CoA:2-acylglycerol O-acyltransferase | R total 5 coenzyme A + monoacylglycerol 2 => CoA + diacylglycerol (TAG) | cytosol | - | ((K07B1.4 or Y53G8B.2) or dgtr-1) or dgat-2 | -
ATP:acylglycerol 3-phosphotransferase | ATP + monoacylglycerol 2 => ADP + Lysophosphatidic acid (TAG) + H+ | cytosol | - | F52C9.3 | -
ATP:glycerone phosphotransferase | ATP + Dihydroxyacetone => ADP + Dihydroxyacetone phosphate + H+ | cytosol | - | W02H5.8 | -
Boundary reactions, cytosol, leaves the system: triacylglycerol.

Genes: Y39G8B.1, acl-6, acl-4, acl-5, acl-8, acl-9, bus-18, acl-1, acl-2, mboa-3, mboa-4, mboa-5, acl-11, plpp-1.3, plpp-1.1, plpp-1.2, lpin-1, dgk-1, dgk-2, dgk-3, dgk-4, dgk-5, alh-2, alh-4, alh-12, C56G3.2, R11F4.1, mboa-2, W02H5.8, abhd-12, K07B1.4, Y53G8B.2, dgtr-1, dgat-2, atgl-1, hosl-1, F52C9.3